Relations between molecules in a Homo sapiens pathway from Biofactoid.
These relations were computed from reaction records, so a cited paper may support only one of the underlying steps.

- Each of PPP1CA, PPP1CB, PPP1CC controls phosphorylation of EIF2B5.
- Found in complexes with one another: EIF2A, EIF2B2, EIF2S3.
- Found in complexes with one another: PPP1CA, PPP1CB, PPP1CC.

Genes (7): EIF2A, EIF2B2, EIF2B5, EIF2S3, PPP1CA, PPP1CB, PPP1CC

Pathway: Noncanonical Modulation of the eIF2 Pathway Controls an Increase in Local Translation during Neural Wiring.